Caption: The main enzymatic pathways for nucleotide salvage, synthesis, and interconversion. PCV probably enters the cell via purine base transporters (a), resists phosphorylysis by purine nucleoside phosphorylase (b), and is probably initially phosphorylated by deoxyguanosine (GdR) kinase (c). 3TC follows the deoxycytidine (CdR) salvage pathway, entering the cell via pyrimidine nucleoside transporters (d); it resists deamination by deoxycytidine deaminase (e) and is initially phosphorylated by deoxycytidine kinase (f). PMEA enters the cell by endocytosis (g), bypasses the initial phosphorylation, and is phosphorylated by AMP kinase or PRPP synthetase (h) to produce the monophosphate. The terminal anabolites PCV-TP, 3TC-TP, and PMEA-DP compete with dGTP, dCTP, and dATP, respectively, for incorporation by HBV polymerase/reverse transcriptase (j). In addition, PCV-TP blocks the priming of reverse transcription. Pathways for uridine (UR) and thymidine (TdR) metabolism are also shown: the main pathway to thymidine triphosphate (TPP) in hepatocytes is via UMP rather than salvage of thymidine.
Paper: In Vitro Antihepadnaviral Activities of Combinations of Penciclovir, Lamivudine, and Adefovir. Danni Colledge, et al. Antimicrob Agents Chemother. 2000 Mar;44(3):551-560. PMC89725, F6
Pathway figure: The main enzymatic pathways for nucleotide salvage, synthesis, and interconversion
